Automatic matches of the figure's words to Homo sapiens gene names (unchecked): TLR2, MYD88, CGAS, TLR9, TLR3, IFI16, MAVS, DDX41, TRAF6, TRAF3, NLRC4, CBL, TBK1, IRF3, NLRP3

Caption: HSV-1 mediates innate immune signalling and escape strategies. IFN-I and inflammatory cytokines induce antiviral immunity, whereas HSV-1 proteins can hijack multiple steps downstream of the TLRs, RLRs, and DNA sensor signalling pathways. TLRs are located at the plasma membrane and in the nuclear endosomes, where they sense different ligands such as viral dsRNA, dsDNA, and glycoproteins and switch signals through TRIF and MyD88, which then leads to activation of IRF and NF-κB. Various viral proteins, including ICP0, US3, UL36USP, ICP4, and VP16 are sufficient to abrogate the TLR signalling pathway. rig-I and MDA5 in the RLR receptor detect distinct RNA structures and signals through the junction protein MAVS protein, triggering IRF3 and nf-κB activation. US11, UL36USP, and UL37 block MDA5 and RIG-I-mediated antiviral signalling pathways. Cytoplasmic DNA sensors, such as cGAS, IFI16, DDX41, and DAI, recognize double-stranded DNA in the cytoplasm and trigger the production of IFN-I through STING signalling. VP22, UL37, and UL41 can directly interact with cGAS and inhibit its enzymatic activity, subsequently inhibiting downstream signalling. ICP0, ICP27, ICP34.5, US3, US11, VP16, VP24, and UL46 interrupt signal transduction at the level of the TBK1-IRF3 axis. US3, ICP0, UL24, VP16, ORF61, UL42, and VP24 interrupt signal transduction at the level of the TBK1-nf-κB axis. HSV-1 also affects NLRP3 inflammatory factor assembly, which in turn inhibits IL-1β and IL-1B-mediated apoptosis. Black lines indicate cellular processes. Red lines indicate processes regulated by HSV
Paper: An updated review of HSV-1 infection-associated diseases and treatment, vaccine development, and vector therapy application. Dan Su, et al. Virulence. 2024 Nov 7;15(1). PMC11562918, F3
Pathway figure: HSV-1 mediates innate immune signalling and escape strategies
